LDLR;Other_receptors
Organism: Homo sapiens
Source: Almen2009, classes

Members (13):
1. EGF, LDLR, LRP1, LRP10, LRP11, LRP12, LRP2, LRP3, LRP5, LRP6, LRP8, SORL1, VLDLR